alpha-L- QuiNAc-(1->3)-alpha-D-GlcNAc-PP-undecaprenol (cpd47332) in ModelSEED biochemistry

formula C71H116N2O16P2, charge -2, mass 1315.649; SMILES CC(=O)N[C@@H]1[C@@H](O[C@H]2[C@H](O)[C@@H](CO)O[C@H](OP(=O)([O-])OP(=O)([O-])OC/C=C(/C)CC/C=C(/C)CC/C=C(/C)CC/C=C(/C)CC/C=C(/C)CC/C=C(/C)CC/C=C(/C)CC/C=C(/C)CC/C=C(\C)CC/C=C(\C)CCC=C(C)C)[C@@H]2NC(C)=O)O[C@@H](C)[C@H](O)[C@H]1O; InChIKey CHXLNLTWVUVWTA-JXXUFQMPSA-L

Synonyms: alpha-L- QuiNAc-(1->3)-alpha-D-GlcNAc-diphospho-ditrans,octacis-undecaprenol; alpha-N-acetyl-L-quinovosamiyl-(1->3)-N-acetyl-alpha-D-glucosaminyl-diphospho-ditrans,octacis-undecaprenol

MetaCyc CPD-23784

Formed in:
- Undecaprenyl diphospho N-acetyl-glucosamine + UDP-N-acetyl-beta-L-quinovosamine <=> UDP + H+ + alpha-L- QuiNAc-(1->3)-alpha-D-GlcNAc-PP-undecaprenol (rxn59491)
Consumed in:
- UDP-glucose + alpha-L- QuiNAc-(1->3)-alpha-D-GlcNAc-PP-undecaprenol <=> UDP + H+ + alpha-D-Glc-(1->3)-alpha-L- QuiNAc-(1->3)-alpha-D-GlcNAc-diphospho-ditrans,octacis-undecaprenol (rxn60254)